Organism: Pseudomonas aeruginosa PAO1
Location: Cytoplasmic Membrane

Protein: hypothetical protein (PA5258); also called hemX